Signaling pathway of BDNF-OE-OEC-Exos crossing the BBB to inhibit neuronal ferroptosis
The AMPK-BECN1-System Xc⁻ Pathway in Traumatic Brain Injury: Implications for Exosome-Based Therapy. Shenglin Yan, et al. Cell Mol Neurobiol. 2026 Dec;46(NA). PMC13222926, F2

Signaling pathway of BDNF-OE-OEC-Exos crossing the BBB to inhibit neuronal ferroptosis. BDNF-overexpressing olfactory ensheathing cell-derived exosomes (BDNF-OE-OEC-Exos) deliver BDNF and miR-21 across the BBB. BDNF binds TrkB receptors, activating PI3K-AKT. miR-21 inhibits PTEN, enhancing AKT activation. AKT phosphorylates and inhibits AMPK, preventing its over-activation. AKT also phosphorylates BECN1 at Ser234, reducing its pro-autophagic activity and releasing inhibition of SLC7A11. These events restore System Xc⁻ activity, increasing cysteine uptake for GSH synthesis, supporting GPX4 function and suppressing ferroptosis

Possible Homo sapiens genes, matched automatically to the figure's text: BDNF, BECN1, PTEN, SLC7A11, GPX4
